Pathway figure: NAD+ homeostasis in renal health and disease
Paper: NAD+ homeostasis in renal health and disease. Kenneth M. Ralto, et al. Nat Rev Nephrol. 2020;16(2):99-111. PMC7223841, F1
Automatic matches of the figure's words to Homo sapiens gene names (unchecked): CD38, BST1

Caption: In highly metabolically active mammalian cells such as the renal tubular epithelium, nicotinamide adenine dinucleotide (NAD+) acts as a hub that coordinates various aspects of metabolism. Addition of a hydride ion (H-) (an electron pair) to NAD+ yields its reduced form, NADH. Reduction of NAD+ to NADH is required for glycolysis, fatty acid oxidation and the tricarboxylic acid cycle (also known as the citric acid cycle and Krebs cycle). Oxidation of NADH (donation of the electron pair) moves high-energy electrons from fuel substrates to Complex I of the mitochondrial electron transport chain (ETC). Sequential oxidation–reduction reactions in the ETC generate a proton motive force that is utilized by mitochondrial ATP synthase to generate ATP (not shown). Oxidation of NADH is also required to generate lactic acid from pyruvate and for the desaturation of polyunsaturated fatty acids (PUFAs). NAD+ can also be phosphorylated to form NADP+. Oxidation–reduction reactions involving NADP+ and its reduced form, NADPH, facilitate defence against oxidative stress by serving as a cofactor for thioredoxin-dependent reduction of disulfides and as a cofactor for glutathione reductase, which reduces the disulfide form of glutathione to its antioxidant sulfhydryl form. Reduction of NADP+ also occurs in the pentose phosphate pathway, which generates chemical building blocks for sugars and nucleic acids. NADPH serves as a substrate for NADPH oxidase enzymes (NOXs) that create second messengers of free radicals. NAD+ can also be cleaved by poly(ADP-ribose) polymerases (PARPs), sirtuins and the cyclic ADP-ribose (ADPR) synthetases CD38 and CD157 to generate nicotinamide (Nam) and ADPR.
